phenylalanylphenylalanine
Danio rerio, Comparative Toxicogenomics Database, MeSH C026650

Effects on cell and tissue processes:
- [Cadmium affects metabolic process] which results in decreased abundance of phenylalanylphenylalanine, in Intestines (PMID 39288879)
- [[Cadmium co-treated with [Polyvinyl Chloride results in increased abundance of Microplastics]] affects metabolic process] which results in decreased abundance of phenylalanylphenylalanine, in Intestines (PMID 39288879)
- [[Polypropylenes results in increased abundance of Microplastics] which affects metabolic process] which results in decreased abundance of phenylalanylphenylalanine, in Intestines (PMID 39288879)
